Organism: Bacillus cereus (strain ZK / E33L)

Sub-pathway: (S)-lactate from pyruvate
Step 1 of 1: L-lactate dehydrogenase 1, gene ldh1 (BCE33L1741), UniProt Q63CN1, EC 1.1.1.27
  (S)-lactate + NAD(+) = pyruvate + NADH + H(+) [RHEA:23444]
  Regulation: Allosterically activated by fructose 1,6-bisphosphate (FBP).
  Location: Cytoplasm
  Function: Catalyzes the conversion of lactate to pyruvate.
  Evidence for the pathway: by sequence model
Step 1 of 1: L-lactate dehydrogenase 2, gene ldh2 (BCE33L4624), UniProt Q632G8, EC 1.1.1.27
  (S)-lactate + NAD(+) = pyruvate + NADH + H(+) [RHEA:23444]
  Regulation: Allosterically activated by fructose 1,6-bisphosphate (FBP).
  Location: Cytoplasm
  Function: Catalyzes the conversion of lactate to pyruvate.
  Evidence for the pathway: by sequence model
Step 1 of 1: L-lactate dehydrogenase 3, gene ldh3 (BCE33L4723), UniProt Q631X2, EC 1.1.1.27
  (S)-lactate + NAD(+) = pyruvate + NADH + H(+) [RHEA:23444]
  Regulation: Allosterically activated by fructose 1,6-bisphosphate (FBP).
  Location: Cytoplasm
  Function: Catalyzes the conversion of lactate to pyruvate.
  Evidence for the pathway: by sequence model

Pathway: pyruvate fermentation to lactate (fermentation) in Bacillus cereus (strain ZK / E33L).
